ZCRB1: pathway-derived functional interactions
Reactome functional interaction network. Organism: Homo sapiens.

ZCRB1 is functionally linked, without direction, to [same complex, shared input] DDX23, EFTUD2, GTF2F1, GTF2F2, NCBP1, NCBP2, PDCD7, POLR2A, POLR2B, POLR2C, POLR2D, POLR2E, POLR2F, POLR2G, POLR2H, POLR2I, POLR2J, POLR2K, POLR2L, PRPF6, PRPF8, SNRNP200, SNRNP25, SNRNP35, SNRNP40, SNRNP48, SNRPB, SNRPD1, SNRPD2, SNRPD3, SNRPE, SNRPF, SNRPG, SRSF1, SRSF2, SRSF6, SRSF7, TXNL4A, YBX1, ZRSR2.
ZCRB1 is functionally linked, without direction, to [same complex] DDX42, RNPC3, SF3B1, SF3B2, SF3B3, SF3B4, SF3B5, SF3B6, ZMAT5.